# assemblin
EC 3.4.21.97
Class: Hydrolases > Acting on peptide bonds (peptidases) > Serine endopeptidases

[Reaction]
  Cleaves -Ala!Ser- and -Ala!Ala- bonds in the scaffold protein

[Comment]
  Involved in the breakdown of the scaffold protein during the late stages of assembly of the herpes-virus virion. Inhibited by diisopropyl fluorophosphate. Type example of peptidase family S21. Catalytic residues are His, Ser, His, a combination not known for any other peptidase, and the protein fold also is unique. Known from herpes viruses of several types, cytomegalovirus, Epstein-Barr virus and human herpesvirus 3

[Orthologs]
  Cytomegalovirus capsid scaffolding protein (UL80, K21078)
  Herpesviridae assemblin (assemblin, K25930)
  Lymphocryptovirus capsid scaffolding protein (BVRF2, K26507)

[History]
  EC 3.4.21.97 created 2000

[References]
  Chen P et al. Structure of the human cytomegalovirus protease catalytic domain reveals a novel serine protease fold and catalytic triad. Cell 86:835-43 (1996) PMID:8797829
  Darke PL. Herpesvirus assemblin. In: Barrett AJ, Rawlings ND, Woessner JF (eds). Handbook of Proteolytic Enzymes. London: Academic Press; 1998. p. 470-472.
